BARHL2 (Homo sapiens): relations recorded in Comparative Toxicogenomics Database
This database curates links between chemicals and genes. Its gene-to-gene pairs are inferred by rule, often only because both genes are linked to the same chemical, so the cited papers may not show a direct effect.

BARHL2 is affected by CGP 52608 [PMID 28238834]; N-methyl-4-phenylpyridinium [PMID 24810058]; Resveratrol [PMID 23557933]; acrylamide [PMID 32763439]; aflatoxin B1 [PMID 27153756]; arsenite(3-) [PMID 23974009]; benzo[a]pyrene [PMID 27901495]; butanal [PMID 26079696]; copper(II) sulfate [PMID 19549813]; dimethyl sulfoxide [PMID 24834073].
BARHL2 is in a complex with RORA.